Dll1
Organism: Mus musculus
Protein name: Delta-like protein 1

Ligands in cell-cell communication lists:
- Notch1 (Neurogenic locus notch homolog protein 1): listed by Baccin 2020; most lists have ligand and receptor the other way round; membrane ligand; curators' verdict: correct; PMID 11006133
- Notch2 (Neurogenic locus notch homolog protein 2): listed by Baccin 2020; most lists have ligand and receptor the other way round; membrane ligand; curators' verdict: correct; PMID 22390640
- Notch3 (Neurogenic locus notch homolog protein 3): listed by Baccin 2020; most lists have ligand and receptor the other way round; membrane ligand; curators' verdict: correct; PMID 11006133